Kinetic measurements of one enzymatic reaction
Rattus norvegicus: omega-amidase (EC 3.5.1.3). Source: Rat liver omega-amidase. Purification and properties (PMID 5114531).
  - forward direction; tissue liver; concentration(gamma-Methyl-alpha-ketoglutarate) 0.002 M, concentration(Methylamine) 0.06 M, specific enz. activity 8.333e-07 mol s^-1 g^-1, concentration(Enzyme) 0.0348 mg/ml

Reaction: Methylamine + gamma-Methyl-alpha-ketoglutarate <-> Methanol + N-Methyl-2-oxoglutaramate (SABIO-RK)